Equation: (2E,6E)-farnesyl diphosphate = 7-epi-sesquithujene + diphosphate
Left side:
- (2E,6E)-farnesyl diphosphate [2-trans,6-trans-farnesyl diphosphate(3−)]: CHEBI:175763; formula C15H25O7P2, charge -3; SMILES CC(C)=CCC/C(C)=C/CC/C(C)=C/COP(=O)([O-])OP(=O)([O-])[O-]
Right side:
- 7-epi-sesquithujene: CHEBI:63710; formula C15H24, charge 0; SMILES CC(C)=CCC[C@@H](C)[C@@]12CC=C(C)[C@@H]1C2
- diphosphate [diphosphate(3−)]: CHEBI:33019; formula HO7P2, charge -3; SMILES O=P([O-])([O-])OP(=O)([O-])O
Reaction SMILES (left to right): CC(C)=CCC/C(C)=C/CC/C(C)=C/COP(=O)([O-])OP(=O)([O-])[O-]>>CC(C)=CCC[C@@H](C)[C@@]12CC=C(C)[C@@H]1C2.O=P([O-])([O-])OP(=O)([O-])O
Status: approved, chemically balanced.

Enzymes curated in Swiss-Prot (1 proteins, 1 organisms):
- Zea mays (Maize): TPS4 (Q6JD73; physiological direction left-to-right; experimental; PMID:15075399, PMID:25940560)

Literature: PMID:15075399

Enzyme classification: EC 4.2.3.101, 7-epi-sesquithujene synthase
Cross-references: MetaCyc RXN-12837; KEGG R09901
Rhea entry RHEA:31995.
